RHEA:38239: (9Z)-octadecen-1-ol + (9Z)-octadecenoyl-CoA = 1-O-(9Z)-octadecenyl (9Z)-octadecenoate + CoA

Left side:
- (9Z)-octadecen-1-ol: CHEBI:73504; formula C18H36O, charge 0; SMILES CCCCCCCC/C=C\CCCCCCCCO
- (9Z)-octadecenoyl-CoA [oleoyl-CoA(4−)]: CHEBI:57387; formula C39H64N7O17P3S, charge -4; SMILES CCCCCCCC/C=C\CCCCCCCC(=O)SCCNC(=O)CCNC(=O)[C@H](O)C(C)(C)COP(=O)([O-])OP(=O)([O-])OC[C@H]1O[C@@H](n2cnc3c(N)ncnc32)[C@H](O)[C@@H]1OP(=O)([O-])[O-]
Right side:
- 1-O-(9Z)-octadecenyl (9Z)-octadecenoate [oleyl oleate]: CHEBI:75626; formula C36H68O2, charge 0; SMILES CCCCCCCC/C=C\CCCCCCCCOC(=O)CCCCCCC/C=C\CCCCCCCC
- CoA [coenzyme A(4−)]: CHEBI:57287; formula C21H32N7O16P3S, charge -4; SMILES CC(C)(COP(=O)([O-])OP(=O)([O-])OC[C@H]1O[C@@H](n2cnc3c(N)ncnc32)[C@H](O)[C@@H]1OP(=O)([O-])[O-])[C@@H](O)C(=O)NCCC(=O)NCCS
Reaction SMILES (left to right): CCCCCCCC/C=C\CCCCCCCCO.CCCCCCCC/C=C\CCCCCCCC(=O)SCCNC(=O)CCNC(=O)[C@H](O)C(C)(C)COP(=O)([O-])OP(=O)([O-])OC[C@H]1O[C@@H](N2C=NC3=C2N=CN=C3N)[C@H](O)[C@@H]1OP(=O)([O-])[O-]>>CCCCCCCC/C=C\CCCCCCCCOC(=O)CCCCCCC/C=C\CCCCCCCC.CC(C)(COP(=O)([O-])OP(=O)([O-])OC[C@H]1O[C@@H](N2C=NC3=C2N=CN=C3N)[C@H](O)[C@@H]1OP(=O)([O-])[O-])[C@@H](O)C(=O)NCCC(=O)NCCS
Status: approved, chemically balanced.
Gene Ontology function: GO:0047196 long-chain-alcohol O-fatty-acyltransferase activity
Specific form of: a long chain fatty alcohol + a fatty acyl-CoA = a long-chain alcohol wax ester + CoA (RHEA:38443)

Enzymes curated in Swiss-Prot (4 proteins, 2 organisms):
- Homo sapiens (Human): AWAT1, Acyl-CoA wax alcohol acyltransferase 1 (Q58HT5; physiological direction left-to-right; experimental; PMID:15671038); AWAT2, Acyl-CoA wax alcohol acyltransferase 2 (Q6E213; physiological direction left-to-right; experimental; PMID:15671038)
- Mus musculus (Mouse): Awat1, Acyl-CoA wax alcohol acyltransferase 1 (A2ADU9; physiological direction left-to-right; by similarity); Awat2, Acyl-CoA wax alcohol acyltransferase 2 (Q6E1M8; physiological direction left-to-right; by similarity)

Literature: PMID:15671038
